Organism: Mus musculus

Receptors in cell-cell communication lists:
1. Avpr2 (Vasopressin V2 receptor): listed by Baccin 2020, Cain 2020, LIANA mouse consensus, OmniPath ligrecextra, Skelly 2018; secreted ligand; curators' verdict: not expressed; PMID 12409230

Ligand: C1qtnf1
Protein name: Complement C1q tumor necrosis factor-related protein 1